Organism: Pseudomonas fluorescens

Sub-pathway: dinitrogen from nitrate
Step 4 of 4: Nitrous-oxide reductase, gene nosZ, UniProt Q9F0W4, EC 1.7.2.4
  N2 + 2 Fe(III)-[cytochrome c] + H2O = nitrous oxide + 2 Fe(II)-[cytochrome c] + 2 H(+) [RHEA:43108]
  Cofactors: binuclear copper center (CuA), [4Cu-S] cluster, Ca(2+)
  Location: Periplasm
  Function: Nitrous-oxide reductase is part of a bacterial respiratory system which is activated under anaerobic conditions in the presence of nitrate or nitrous oxide.

Pathway: nitrate reduction (denitrification) (nitrogen metabolism) in Pseudomonas fluorescens.
